ADRM1 (adhesion regulating molecule 1)
Signalling relations curated in SPIKE. Organism: Homo sapiens.

Downstream: ADRM1 activates (+) UCHL5 by physical interaction [Yao 2008, PMID 18922472]
Interacts with: PRDX1 (IP) [PMID 16990800]; ACTB (IP) [PMID 16713569]; ACTG1 (IP) [PMID 16713569]; BUB3 (IP) [PMID 16990800]; TIMM13 (IP) [PMID 16990800]; RASSF2 (IP) [PMID 16713569]; UCHL5 (IP) [PMID 16713569, 16990800]; TIMM8A (IP) [PMID 16990800]; RAD23B [PMID 20059542]; RPL18 (IP) [PMID 16713569]; CSH1 (Y2H) [PMID 17145710]; UBQLN1 (IP) [PMID 16713569, 20059542]; UBQLN2 [PMID 20059542]; URI1 (IP) [PMID 16713569]; PSMA6 (IP) [PMID 16990800]; PSMD4 (IP) [PMID 16990800]; PSMD1 (IP) [PMID 16713569, 16990800]; PSMD2 [PMID 16990800]; YWHAE (IP) [PMID 16990800]; ATP5MK (IP) [PMID 16990800]; UBC [PMID 20059542]; THAP4 (IP) [PMID 16713569]; HBP1 (Y2H) [PMID 16713569]